SynGO synapse annotation of Kcnq5
GO-CAM causal activity model. Organism: Rattus norvegicus.
Rationale: Figure 3: Evidence for the presynaptic localisation of KCNQ5: Given the very low expression of KCNQ2-KCNQ4, these results suggest that XE991-sensitive current is generated by channels composed solely of KCNQ5 subunits. The conclusions based on immunohistochemistry were con- firmed by a pharmacological approach. Recent studies have iden- tified compounds whose effects differ qualitatively among different KCNQ subunits. Presynaptic K+ current was measured under con- ditions in which almost all current is XE991 sensitive (Fig. 1a). Diclofenac is a KCNQ2-KCNQ4 activator but a blocker of KCNQ5 (ref. 26). We found that 100 μM diclofenac inhibited the presyn- apticK+ currentby53±4%at0mV(Fig.3k;P=0.004,n=5). Among cloned KCNQ subunits, UCL2077 is reported to inhibit all but KCNQ5, which exhibits voltage dependent potentiation by the drug27. UCL2077 at 10 μM potentiated K+ current by 8 ± 2% at 0 mV (Fig. 3l; P = 0.05, n = 4). Although it is controversial whether KCNQ1 is present in the CNS28, this subunit does not have a pro- file of sensitivity to diclofenac or UCL2077 resembling that of the presynaptic current26,27. These results support our immunohisto- chemical observations and indicate that the presynaptic KCNQ subunit is likely to be KCNQ5. 9/4/2018 Pim - Based on the known transmembrane topology of the protein, the "integral component of ... membrane" term was chosen.. Experimental description: p.840: In recordings made from the rat calyx of Held, a giant mammalian terminal, we found resting potential to be controlled by KCNQ (Kv7) K+ channels, most probably KCNQ5 (Kv7.5) homomers
Gene products: Kcnq5

Annotated activities:
1. activity of Kcnq5 [confocal microscopy, immunodetection assay: PMID 21666672]
   occurs in: presynaptic membrane (part of calyx of Held) [PMID 21666672]